A biochemical reaction

Equation
2,3-Bis-(O-phytanyl)-sn-glycerol 1-phosphate + Acceptor <=> 2,3-Bis-(O-geranylgeranyl)-sn-glycerol 1-phosphate + Reduced acceptor

Compounds
- Acceptor (C00028)
- Reduced acceptor (C00030)
- 2,3-Bis-(O-geranylgeranyl)-sn-glycerol 1-phosphate (C04638, C43H73O6P)
- 2,3-Bis-(O-phytanyl)-sn-glycerol 1-phosphate (C20518, C43H89O6P)

Substrate-product pairs
- 2,3-Bis-(O-geranylgeranyl)-sn-glycerol 1-phosphate / 2,3-Bis-(O-phytanyl)-sn-glycerol 1-phosphate (RC03134)

Pathways
- Glycerophospholipid metabolism (map00564)
- Biosynthesis of secondary metabolites (map01110)

The reaction described above: 2,3-bis-(O-phytanyl)-sn-glycero-phospholipid:ferredoxin oxidoreductase
KEGG reaction R10331

Enzymes
- 1.3.99.35 Transferred to (EC 1.3.7.11)

Orthologs
- digeranylgeranylglycerophospholipid reductase (GGR, K17830)

Cross-references
- RHEA: 36162
